A compound

Properties
  Formula: C10H12O4
  Exact mass: 196.0736
  Mol weight: 196.20

This compound is Cantharidin.
KEGG compound C16778

Comment
  Same as: D11745

Cross-references
  CAS: 56-25-7
  PubChem: 96023302
  ChEBI: 64213
  KNApSAcK: C00010979
  NIKKAJI: J1.376E
